SERPINC1
Organism: Homo sapiens
Identifier: P01008
Protein name: Antithrombin-III

Regulation collected from pathway and interaction resources:
1. HNF4A (Hepatocyte nuclear factor 4-alpha) acts on SERPINC1 [SPIKE; PMID 7758957]
2. Signalling regulators without a cited paper, each inhibits SERPINC1: F3 [Wang]
3. HNF4A (Hepatocyte nuclear factor 4-alpha) induces transcription of SERPINC1 [DoRothEA-A, PAZAR, TRRUST, DoRothEA confidence A; PMID 7758957, 8910619]
4. RXRA (Retinoic acid receptor RXR-alpha) induces transcription of SERPINC1 [GEREDB, TRRUST, DoRothEA confidence D; PMID 8761481, 8910619]
5. CEBPA (CCAAT/enhancer-binding protein alpha) induces transcription of SERPINC1 [PAZAR, RegNetwork, TRED, TRRUST, DoRothEA confidence A; PMID 8910619]
6. FOXA1 (Hepatocyte nuclear factor 3-alpha) represses transcription of SERPINC1 [TRRUST, DoRothEA confidence D; PMID 8910619]
7. FOXA2 (Hepatocyte nuclear factor 3-beta) represses transcription of SERPINC1 [TRRUST, DoRothEA confidence D; PMID 8910619]
8. NR2F1 (COUP transcription factor 1) represses transcription of SERPINC1 [TRRUST, DoRothEA confidence D; PMID 8910619]
9. THRA (Thyroid hormone receptor alpha) represses transcription of SERPINC1 [TRRUST, DoRothEA confidence D; PMID 8910619]
10. hsa-miR-200c targets the mRNA of SERPINC1 [miRTarBase; PMID 34783290]
11. Small molecules without a cited paper, each acts on SERPINC1: 60750 [CancerDrugsDB]
12. Binding partners, no direction known: PLCG1 [DOMINO, InnateDB, SPIKE; PMID 17474147]; SERPINC1 [DIP, HINT, HPRD; PMID 18923394, 10809774, 12578831, 12581643, 12873131, 14623882, 15342247, 16619025, 16973611, 19452598, 22758787, 7656006, 8087553, 8421307, 9067613, 9405673, 9761669]

Intercellular roles and location: ecm regulator, extracellular, intracellular, receptor, secreted